A drug group

Name of this drug group: Tetramisole
KEGG drug group DG02904

Members
D06091  Tetramisole hydrochloride (USAN)
D08576  Tetramisole (INN)
